CTP pyrophosphohydrolase (nudG, b1759, UniProt P77788)

Organism: Escherichia coli K-12 MG1655
EC: 3.6.1.65
Location: Cytoplasmic
General function: Involved in hydrolase activity
Specific function: Specific for pyrimidine substrates. Acts on 5-methyl- dCTP, CTP and dCTP in decreasing order

Pathways
Collection of Reactions without pathways (PW001891)

Reactions
Water + 2-Hydroxydeoxyadenosine 5'-triphosphate => Pyrophosphate + 2-hydroxy-dAMP
2-Hydroxydeoxyadenosine 5'-triphosphate + Water => 2-hydroxydeoxyadenosine 5'-monophosphate + Pyrophosphate

Metabolites
2-Hydroxydeoxyadenosine 5'-triphosphate; 5-Methyldeoxycytidine triphosphate; 8-Hydroxydeoxyguanosine 5'-triphosphate; Cytidine monophosphate; Cytidine triphosphate; dCMP; dCTP; Hydrogen ion; Pyrophosphate; Water

Gene Ontology
Function: catalytic activity; hydrolase activity

References
PMID 9097039, PMID 9278503, PMID 16738553, PMID 11053429